Candidate Homo sapiens genes, from OCR of the figure and alias matching: ADCY3, ADCY7, ADCY4, ADCY1, RAD21, MRE11, ADCY8, ADCY5, ADCY2, ADCY9, ADCY10, ATR, SMC3, ADCY6

Caption: Schematic models for the assembly of cohesin and associated factors at double-strand breaks (DSBs), and ATR- and Eco1 (Ctf7)-dependent reactivation of cohesin in G2 phase. a: In response to DNA DSB damage, cohesin is recruited to the damage site in a S/G2 phase-specific manner. This is dependent on the Mre11 complex (Mre11–Rad50–Nbs1), the cohesion-loading factor (Scc2–Scc4), and γH2A. In the case of human cells, the Smc5–Smc6 complex is also required for cohesin recruitment to DSBs. For establishment of sister chromatid cohesion, cohesin requires additional factors, including Eco1 (Ctf7), the Smc5–Smc6 complex, and ATR (see b). b: In G2 phase, DSBs induce ATR activation, which leads to reactivation of cohesin by Eco1 (Ctf7). Mre11 and the Smc5–Smc6 complex may be involved in the same pathway. This process requires the acetyltransferase activity of Eco1 (Ctf7). The targets of ATR-mediated phosphorylation and Eco1 (Ctf7)-mediated acetylation are unknown.
Paper: Damage-induced reactivation of cohesin in postreplicative DNA repair. Alexander R. Ball, et al. Bioessays. ;30(1):5-9. PMC4127326, Figure 1
Pathway figure: Schematic models for the assembly of cohesin and associated factors at double-strand breaks (DSBs), and ATR- and Eco1 (Ctf7)-dependent reactivation of cohesin in G2 phase
